Candidate Homo sapiens genes, from OCR of the figure and alias matching: STAT3, BRAF, MAP2K1, MAP2K2, RAF1, MAPK3, MAPK1, ARAF

Caption: A model for cell cycle reentry–mediated apoptosis. Neurotoxic signals might trigger aberrant activation of the MEK-ERK pathway, resulting in an increase in cyclin D1 levels, which can be by transcription factor STAT3. Cyclin D1 prevents p35-mediated cdk5 activation, which might facilitate the increase in MEK-ERK signaling activity. These events can contribute to cell cycle reentry of neurons, which results in their death.
Paper: Interplay between MEK-ERK signaling, cyclin D1, and cyclin-dependent kinase 5 regulates cell cycle reentry and apoptosis of neurons. Prashant Kumar Modi, et al. Mol Biol Cell. 2012 Sep 15;23(18):3722-3730. PMC3442418, F8
Pathway figure: A model for cell cycle reentry–mediated apoptosis
